Pathway figure: Hypothetical model for the role of ASXL1 in cell cycle progression through the cooperation with AKT1 and EZH2
Paper: Asxl1 deficiency in embryonic fibroblasts leads to cellular senescence via impairment of the AKT-E2F pathway and Ezh2 inactivation. Hye Sook Youn, et al. Sci Rep. 2017;7:5198. PMC5507898, F8
Candidate Homo sapiens genes, from OCR of the figure and alias matching: ASXL1, CDK2, EZH2
Candidate Mus musculus genes, from OCR of the figure and alias matching: Asxl1, Cdk2, Ezh2

Caption: Hypothetical model for the role of ASXL1 in cell cycle progression through the cooperation with AKT1 and EZH2. For details, see the Discussion section.
